# Shieldin complex
Organism: Mus musculus
Complex Portal accession: CPX-3483
Also called: REV7-RINN1-RINN2-RINN3

Promotes the repair of DNA double-stranded breaks (DSBs). Functions as a downstream effector of 53BP1-RIF1 during the G1 and S phases of the cell cycle to promote non-homologous end joining (NHEJ) and suppress DNA end resection. Also plays a role in NHEJ-dependent fusion of unprotected telomeres and is required for immunoglobulin class-switch recombination.

Gene Ontology: telomere maintenance in response to DNA damage (GO:0043247); somatic diversification of immunoglobulins involved in immune response (GO:0002208); positive regulation of double-strand break repair via nonhomologous end joining (GO:2001034); site of double-strand break (GO:0035861); chromatin (GO:0000785)

Components:
1. Shld2 (Shieldin complex subunit 2, UniProt Q3UEN2)
2. Shld3 (Shieldin complex subunit 3, UniProt Q9CZV2)
3. Shld1 (Shieldin complex subunit 1, UniProt Q9D112)
4. Mad2l2 (Mitotic spindle assembly checkpoint protein MAD2B, UniProt Q9D752)

Evidence: biological system reconstruction evidence based on orthology evidence used in manual assertion (ECO:0005544)
References: PMID 29656893